MNXR163367: Long-Chain-Acyl Coenzyme A Dehydrogenase

Reaction: 3-oxo-(9Z-octadecenoyl)-CoA + CoA = acetyl-CoA + (9Z)-hexadecenoyl-CoA
Mass and charge balanced.
Compounds:
- 3-oxo-(9Z-octadecenoyl)-CoA (MNXM1101997; chebi:87695), C39H62N7O18P3S, charge -4, SMILES CCCCCCCC/C=C\CCCCCC(=O)CC(=O)SCCNC(=O)CCNC(=O)[C@H](O)C(C)(C)COP(=O)([O-])OP(=O)([O-])OC[C@H]1O[C@@H](N2C=NC3=C2N=CN=C3N)[C@H](O)[C@@H]1OP(=O)([O-])[O-]
- CoA (MNXM727276; chebi:57287), C21H32N7O16P3S, charge -4, SMILES CC(C)(COP(=O)([O-])OP(=O)([O-])OC[C@H]1O[C@@H](N2C=NC3=C2N=CN=C3N)[C@H](O)[C@@H]1OP(=O)([O-])[O-])[C@@H](O)C(=O)NCCC(=O)NCCS
- acetyl-CoA (MNXM1104266; chebi:57288), C23H34N7O17P3S, charge -4, SMILES CC(=O)SCCNC(=O)CCNC(=O)[C@H](O)C(C)(C)COP(=O)([O-])OP(=O)([O-])OC[C@H]1O[C@@H](N2C=NC3=C2N=CN=C3N)[C@H](O)[C@@H]1OP(=O)([O-])[O-]
- (9Z)-hexadecenoyl-CoA (MNXM1364251; chebi:61540), C37H60N7O17P3S, charge -4, SMILES CCCCCC/C=C\CCCCCCCC(=O)SCCNC(=O)CCNC(=O)[C@H](O)C(C)(C)COP(=O)([O-])OP(=O)([O-])OC[C@H]1O[C@@H](N2C=NC3=C2N=CN=C3N)[C@H](O)[C@@H]1OP(=O)([O-])[O-]

The same reaction in each source database:
- BiGG r1481 (Long-Chain-Acyl Coenzyme A Dehydrogenase): Acetyl-CoA + Hexadecenoyl-CoA (n-C16:1CoA) = Coenzyme A + 3-Oxooleoyl Coenzyme A
- VMH r1481: Coenzyme A + 3-Oxooleoyl Coenzyme A => Acetyl-CoA + Hexadecenoyl-CoA (n-C16:1CoA)
